Chlorpyrifos
Blattella germanica, Comparative Toxicogenomics Database, MeSH D004390

Effects on cell and tissue processes:
- Chlorpyrifos results in decreased response to insecticide, in Body Regions (PMID 27634281)
- [Chlorpyrifos results in decreased response to insecticide] which results in decreased susceptibility to Chlorpyrifos, in Body Regions (PMID 27634281)
- [Quinine results in increased response to insecticide] which results in increased susceptibility to Chlorpyrifos, in Body Regions (PMID 27634281)
- [Verapamil results in increased response to insecticide] which results in increased susceptibility to Chlorpyrifos, in Body Regions (PMID 27634281)
